# GutR regulon

Organism: Lactobacillus plantarum WCFS1
Source: RegPrecise 3
Regulator type: Transcription factor
Regulation mode: activator
Size: 12 genes in 2 operons
Method: comparative genomics reconstruction; positions are relative to the first gene's start codon

Regulated operons:
- gutF-gutR-gutM-gutC-gutB-gutA. Site: TTATCT-(9)-AGAAAT at -39 (score 7.1). Genes: gutF (lp_3657): Sorbitol-6-phosphate 2-dehydrogenase (EC 1.1.1.140); gutR (lp_3656): Sorbitol utilization transcriptional regulator GutR, BglG family; gutM (lp_3655): Glucitol operon activator protein; gutC (lp_3654): Sorbitol-specific PTS, EIIC component (EC 2.7.1.69); gutB (lp_3653): Sorbitol-specific PTS, EIIB component (EC 2.7.1.69); gutA (lp_3652): Sorbitol-specific PTS, EIIA component (EC 2.7.1.69).
- gutF-gutR-gutM-gutC-gutB-gutA. Site: TTTTCG-(9)-GGAAAT at -98 (score 7.6). Genes: gutF (lp_3623): Sorbitol-6-phosphate 2-dehydrogenase (EC 1.1.1.140); gutR (lp_3622): Sorbitol utilization transcriptional regulator GutR, BglG family; gutM (lp_3621): Glucitol operon activator protein; gutC (lp_3620): Sorbitol-specific PTS, EIIC component (EC 2.7.1.69); gutB (lp_3619): Sorbitol-specific PTS, EIIB component (EC 2.7.1.69); gutA (lp_3618): Sorbitol-specific PTS, EIIA component (EC 2.7.1.69).

Biological process: Sorbitol utilization
Effector: HPr, phosphocarrier protein; GutB, sorbitol-specific PTS EIIB component
Regulator family: BglG
Regulator locus tag: lp_3622, lp_3656
Regulog: GutR - Lactobacillaceae
